Organism: Homo sapiens
Source: HGNC, mainclass

Members (4):
1. NEU1, NEU2, NEU3, NEU4

Category: Neuraminidases